dTDP-D-desosamine biosynthesis

Source: MetaCyc pathway diagram

Identifier: PWY-6942

Processes:
1. H+ + α-D-glucopyranose 1-phosphate + dTTP <=> dTDP-α-D-glucose + diphosphate
   catalysed by: OleS; glucose-1-phosphate thymidylyltransferase; GerD; MegL; MtmD; RfbA (needs or is activated by Mg2+) (inhibited by UDP-D-glucose, dTDP-β-L-rhamnose, dTDP-α-D-glucose, diphosphate); RffH; NovV; RmlA; Gtt; RfbA; JadQ; DnmL
2. dTDP-α-D-glucose => H2O + dTDP-4-dehydro-6-deoxy-α-D-glucopyranose
   catalysed by: JadT; RavE; RfbB (needs or is activated by NAD+) (inhibited by R'C(R)SH, TDP-6-deoxy-D-glucose); NovT; dTDP-glucose 4,6-dehydratase; Gdh (needs or is activated by NAD+); RmlB; MtmE; MegM; GerE; OleE; DesIV; RffG; dTDP-glucose-4,6-dehydratase; DnmM; Gdh (needs or is activated by NAD+) (inhibited by dTTP, dTDP)
3. dTDP-4-dehydro-6-deoxy-α-D-glucopyranose + glu <=> dTDP-viosamine + 2-oxoglutarate
   catalysed by: VioA (needs or is activated by PLP) (inhibited by Co2+); DesI; SACE_0716
4. dTDP-viosamine + A(H2) + SAM => H+ + 5'-deoxyadenosine + A + met + ammonium + dTDP-3-dehydro-4,6-deoxy-α-D-glucose
   catalysed by: dTDP-4-amino-4,6-dideoxy-D-glucose deaminase; SACE_0715
5. dTDP-3-dehydro-4,6-deoxy-α-D-glucose + glu => dTDP-3-amino-3,4,6-trideoxy-α-D-glucopyranose + 2-oxoglutarate
   catalysed by: dTDP-2,6-dideoxy-D-glycero-hex-2-enos-4-ulose transaminase; SACE_0734; DesV
6. 2 SAM + dTDP-3-amino-3,4,6-trideoxy-α-D-glucopyranose => 2 SAH + 2 H+ + dTDP-D-desosamine
   catalysed by: dTDP-3-amino-3,4,6-trideoxy-α-D-glucopyranose N,N-dimethyltransferase; dTDP-3-amino-4-oxo-2,3,6-trideoxy-α-D-glucose N,N-dimethyltransferase; SACE_0718
